Caption: Model depicting the potential protective effects of physiological mechanical stimuli in chondrocytes stimulated with interleukin-1β (IL-1β). Moderate mechanical loading induces a number of signalling cascades which leads to the production of extracellular matrix components. Mechanical loading will stimulate integrin-mediated release of interleukin-4 (IL-4) via actin cytoskeleton, mechanical perturbation of stretch-sensitive calcium or sodium channels, or stimulation of a purinergic pathway involving ATP release and subsequent purinoreceptor (P2) or cAMP activation. The loading-induced calcium may cause instability of inducible nitric oxide synthase (iNOS) mRNA or increase transport of interleukin-4 (IL-4), which blocks catabolic effects. In the presence of IL-1β, mechanical stimuli inhibit cytoplasmic dissociation of NFκB from inhibitory κB-α (IκB-α), which prevents nuclear translocation of the p65/p50 dimers and/or proteolytic degradation of IκB-α by IκB-specific kinases (IKK) or impair IκB-α degradation, thereby switching off transcription for the pro-inflammatory genes.
Paper: Biomechanical Influence of Cartilage Homeostasis in Health and Disease. D. L. Bader, et al. Arthritis. 2011;2011:979032. PMC3196252, F2
Pathway figure: Model depicting the potential protective effects of physiological mechanical stimuli in chondrocytes stimulated with interleukin-1B (IL-1B)
